Curated chemical-gene interactions, Comparative Toxicogenomics Database
Organism: Homo sapiens

The compound results in decreased activity of protein:
- TGFB1 (PMID 31652400)

Compound: bis(1-piperidylthiocarbonyl)disulfide (MeSH C001589)
